iEcE24377_1341: Anaplerotic Reactions
Organism: Escherichia coli O139:H28 str. E24377A
8 reactions and 10 genes.

- Isocitrate => Glyoxylate + Succinate in the cytosol. Isocitrate lyase (EC 4.1.3.1), encoded by aceA.
- Acetyl-CoA + Glyoxylate + H2O => Coenzyme A + H+ + L-Malate in the cytosol. Malate synthase (EC 2.3.3.9), encoded by aceB or glcB.
- L-Malate + Nicotinamide adenine dinucleotide => CO2 + Nicotinamide adenine dinucleotide - reduced + Pyruvate in the cytosol. Malic enzyme (NAD) (EC 1.1.1.38, 1.1.1.39), encoded by sfcA.
- L-Malate + Nicotinamide adenine dinucleotide phosphate => CO2 + Nicotinamide adenine dinucleotide phosphate - reduced + Pyruvate in the cytosol. Malic enzyme (NADP) (EC 1.1.1.40), encoded by maeB.
- H2O + Diphosphate => H+ + 2 Phosphate in the cytosol. Inorganic diphosphatase (EC 3.6.1.1), encoded by surE or ppa or ppx.
- H2O + Inorganic triphosphate => H+ + Phosphate + Diphosphate in the cytosol. Inorganic triphosphatase (EC 3.6.1.25), encoded by ppx or surE.
- CO2 + H2O + Phosphoenolpyruvate => H+ + Oxaloacetate + Phosphate in the cytosol. Phosphoenolpyruvate carboxylase (EC 4.1.1.31), encoded by ppc.
- ATP + Oxaloacetate => ADP + CO2 + Phosphoenolpyruvate in the cytosol. Phosphoenolpyruvate carboxykinase (EC 4.1.1.49), encoded by pckA.

Genes: aceB, glcB, sfcA, maeB, aceA, surE, ppa, ppx, ppc, pckA